Events in order:
1. Molecular initiating event: Activation, estrogen receptor alpha [molecular level]
2. Key event: Increased Kisspeptin levels in anteroventral periventricular nucleus (AVPV) [cellular level]
3. Key event: Increased, secretion of GnRH from hypothalamus [cellular level]
4. Key event: Increase, Gonadotropins concentration in plasma [cellular level]
5. Key event: Increased, estradiol (E2) production in ovaries [tissue level]
6. Key event: Plasma estradiol, increased [cellular level]
7. Adverse outcome: Increased, uterine weight [organ level]

Causal links:
- Activation, estrogen receptor alpha leads to Increased Kisspeptin levels in anteroventral periventricular nucleus (AVPV) (adjacent, evidence moderate)
- Increased Kisspeptin levels in anteroventral periventricular nucleus (AVPV) leads to Increased, secretion of GnRH from hypothalamus (adjacent, evidence high)
- Increased, secretion of GnRH from hypothalamus leads to Increase, Gonadotropins concentration in plasma (adjacent, evidence high)
- Increase, Gonadotropins concentration in plasma leads to Increased, estradiol (E2) production in ovaries (adjacent, evidence high)
- Increased, estradiol (E2) production in ovaries leads to Plasma estradiol, increased (adjacent, evidence high)
- Plasma estradiol, increased leads to Increased, uterine weight (adjacent, evidence high)

Taxa (evidence): mammals (moderate)
Life stages: Adult, reproductively mature (moderate), Juvenile (moderate)
Sex: Female (high)

Name: Activation, estrogen receptor alpha leads to increased uterine weight via earlier proliferation of cells of the uterine lining
Adverse outcome pathway 637, AOP-Wiki. Short name: Activation, ERα leads to increased uterine weight via earlier proliferation of cells

Abstract:
Estrogen receptor alpha (ERa) is a nuclear transcription factor involved in regulation of many physiological processes in mammals. Binding by estrogen induces the transcription of target genes. Here we focus on the role of ERa in the hypothalamus- pituitary-gonadal (HPG) axis involved in reproductive development and puberty through activation of kisspeptin. For an overview of the role of various hormones in initiating puberty, as well as some common disorders from disruption of hormone signalling in humans, see Howard (2021).
Kisspeptin is a key signalling neuropeptide hormone in mammals. Positive feedback for kisspeptin production is due to increased levels of estrogen binding to Estrogen Receptor Alpha (ERa) receptors in neurons from the anteroventral periventricular nucleus (AVPV) region of the hypothalamus, while negative feedback for kisspeptin hormone production is due to ERa receptor activation of the neurons from the arcuate nucleus (ARC) region of the hypothalamus (Uenoyama et al. 2021). Kisspeptin signalling is important for prompting hormone production for initiating the development of reproductive organs during puberty in females.
Increased kisspeptin results in increased hypothalamic-pituitary-gonadal hormone signaling by activating increased Gonadotropin-releasing hormone (GnRH) secretion, a peptide hormone produced by the hypothalamus (Hassanein et al. 2024). Increases in GnRH stimulates increased production of gonadotropins via a G-protein, phospholipase C activation, and mitogen-activated protein kinase (MAPK) pathway activation (Hassanein et al. 2024). Luteinizing hormone (LH) and Follicle-stimulating hormone (FSH) are gonadotropins of particular interest because of their roles in regulating gonadal steroid biosynthesis, and are released from the anterior pituitary gland (Howard 2021).
Production of estradiol (E2) by the ovaries has been well-established by the two-cell, two gonadotropin model of steroid biosynthesis (for review see Drummond 2006; Kimura et al. 2007; Palermo 2007; Beevors et al. 2024). Luteinizing hormone stimulates steroid production in theca cells, with follicle-stimulating hormone stimulates steroid production in granulosa cells. Estradiol is a key signalling estrogen hormone in the hypothalamic–pituitary-gonadal (HPG) axis cueing the initiation of development of reproductive organs and puberty in females.
Puberty occurs when reproductive organs mature and hormone levels are altered to transform a juvenile individual into one capable of reproduction (for review see Laffan et al. 2018), which includes the estrus cycle in rodents (for review see Miller and Takahashi 2014; Swift et al. 2024). The estrus cycle is a coordinated series of changes that results in fertility in mammals. Changes to the uterus and vagina are coordinated through hormone signaling, including Progesterone, Estradiol, Luteinizing Hormone, and Follicle-Stimulating Hormone in order to progress through metestrus, diestrus, proestrus, and estrous phases (Miller and Takahashi 2014; Swift et al. 2014). Increased uterine weight shows that reproductive maturity has occurred because of the association with phases of the estrus cycle, and as an indicator of an adverse outcome when puberty occurs at an earlier or later age than in normal development.
This AOP contributes to the scientific understanding of the mechanistic foundations for linking estrogen receptor agonism to the adverse outcome increased uterine weight, with increased uterine weight representing an apical endpoint in guidance testing associated with Endocrine Disruptor Screening Program (EDSP; US EPA 1998; US EPA 2011a; US EPA 2011b; OECD 2025).

Background:
This AOP was part of an Environmental Protection Agency effort to develop AOPs that establish scientifically supported causal linkages between alternative endpoints measured using new approach methodologies (NAMs) and guideline apical endpoints measured in Tier 1 and Tier 2 test guidelines (U.S. EPA, 2025) employed by the Endocrine Disruptor Screening Program (EDSP). A series of key events that represent significant, measurable, milestones connecting molecular initiation to apical endpoints indicative of adversity were identified based on scientific review articles and empirical studies. Additionally, scientific evidence supporting the causal relationships between each pair of key events was assembled and evaluated. The present effort focused primarily on empirical studies with laboratory rodents and other mammals.

Development strategy:
The scope of the aforementioned EPA project was to develop AOP(s) relevant to apical endpoints observed in the test guidelines, based on mechanisms consistent with empirical studies. The literature used to support this AOP and its constituent pages began with the test guidelines and followed to primary, secondary, and/or tertiary works concerning the relevant underlying biology. KE and KER page creation and re-use was determined using Handbook principles where page re-use was preferred.

Regulatory relevance (Increased, uterine weight):
Increased uterine weight is an adverse outcome monitored in Endocrine Disruptor Screening Program (EDSP) protocol (US EPA 1998; US EPA 2011a; US EPA 2011b; OECD 2025).

Overall assessment:
1. Support for Biological Plausibility of Key Event Relationships: Is there a mechanistic relationship between KEup and KEdown consistent with established biological knowledge?
Key Event Relationship (KER) | Level of Support Strong = Extensive understanding of the KER based on extensive previous documentation and broad acceptance. Moderate = Support of the relationship based on empirical studies, with some inference of receptor activation in laboratory mammals from in vitro studies.
Relationship 2665: Activation estrogen receptor alpha leads to increased AVPV kisspeptin | Moderate support. The relationship between activation of estrogen receptor alpha and increased AVPV kisspeptin release is broadly accepted and supported among humans and laboratory mammal data. Activation of estrogen receptor alpha is often studied in vitro, with activation of estrogen receptor alpha inferred in laboratory mammal studies when downstream effects are consistent with in vitro observations. Activation of estrogen receptor alpha can lead to either increase or decrease of AVPV kisspeptin release depending on the stressor and age at exposure. Broadly, stressor exposure can lead to increased AVPV kisspeptin release and subsequent increased hormone levels (Adachi et al. 2007; Clarkson et al. 2008; Tomikawa et al. 2012; Wang et al. 2014), accelerating the response to hormones in the expected direction from estrogen receptor alpha activation to increased AVPV kisspeptin release. Alternatively, neonatal developmental stressor exposure can disrupt the Hypothalamic-Pituitary-Gonadal axis, decreasing AVPV kisspeptin release and subsequently decreasing hormone levels (Bateman and Patisaul 2008; Homma et al. 2009; Navarro et al. 2009; Patisaul et al. 2009; Ichimura et al. 2015a; Ichimura et al. 2015b), dampening response to hormones.
Relationship 3714: Increased AVPV kisspeptin leads to increased GnRH | Strong support. The relationship between increased AVPV kisspeptin and increased GnRH release is broadly accepted and supported among humans and laboratory mammal data.
Relationship 3715: Increased GnRH leads to increased gonadotropins | Strong support. The relationship between increased GnRH release and increased gonadotropins is broadly accepted and supported among humans and laboratory mammal data (i.e., reflects canonical knowledge).
Relationship 3716: Increased gonadotropins leads to increased estradiol production in ovaries | Strong support. The relationship between increased gonadotropins and increased estradiol production in ovaries is broadly accepted and supported among humans and laboratory mammal data (i.e., reflects canonical knowledge).
Relationship 3717: Increased estradiol production in ovaries leads to increased plasma estradiol | Strong support. The relationship between increased estradiol production in ovaries and increased plasma estradiol is broadly accepted and supported among humans and laboratory mammal data (i.e., reflects canonical knowledge).
Relationship 3746: Increased plasma estradiol leads to increased uterine weight | Strong support. The relationship between increased plasma estradiol and increased uterine weight is broadly accepted and supported by laboratory mammal data.
Overall | Moderate to Strong support. Extensive understanding of the relationships between events from empirical studies from humans and laboratory mammals, with some inference of estrogen receptor alpha activation from in vitro studies when performing laboratory mammal studies.

Domain of applicability:
Life Stage: Adult, reproductively mature and juveniles.
Sex: Applies to females.
Taxonomic: Primarily studied in laboratory rodents (with an estrus cycle) and humans (have a menstrual cycle which differs from estrus cycle by shedding of uterine lining). Plausible for most mammals due to conserved hormone pathways regulating hypothalamus-pituitary-gonadal axis processes. For vertebrates, kisspeptin and kisspeptin receptors are absent from birds; the relationship between estrogen and kisspeptin is also unclear for fish as perhaps compensatory rather than required (Sivalingam et al 2022). GnRH, gonadotropins, and estradiol production in ovaries widespread among amphibians, reptiles, fish, birds, and mammals (Bondesson et al. 2015; Li et al. 2019; Duan and Allard 2020; Hollander-Cohen et al. 2021; Hanlon et al. 2022; Cruz-Cano et al. 2023). Uteri consistently present in mammals and marsupials.

Essentiality of the key events:
2. Essentiality of Key Events: Are downstream KEs and/or the AO prevented if an upstream KE is blocked?
Key Event (KE) | Level of Support Strong = Direct evidence from specifically designed experimental studies illustrating essentiality and direct relationship between key events.
MIE 1065 Activation estrogen receptor alpha | Strong support. Activation of estrogen receptor alpha leads to increased AVPV kisspeptin. Evidence is available from estrogen compound studies, toxicant studies and gene-knock out studies with in vitro human cell lines and intact laboratory mammals. Best evidence for essentiality for activation of estrogen receptor alpha is increase from baseline levels of kisspeptin by addition of estrogen compounds. Activation of estrogen receptor alpha can lead to either increase or decrease of AVPV kisspeptin release depending on the stressor and age at exposure.
KE 1985 Increased AVPV kisspeptin | Strong support. Increased AVPV kisspeptin leads to increased GnRH in plasma. Evidence is available from estrogen compound studies, toxicant studies, gene-knock out studies, and ovariectomized animal studies. Best evidence for essentiality for increased AVPV kisspeptin is in stressor studies with observed decreased GnRH hormone levels, and restored GnRH levels from supplemental addition of kisspeptin.
KE 1047 Increased GnRH | Strong support. Increased GnRH leads to increased gonadotropins. Evidence is available from estrogen compound studies, toxicant studies, gene-knock out studies, diet studies and ovariectomized animal studies. Best evidence for essentiality for increased GnRH is in gene-knock out studies in GnRH-null animals failing to increase gonadotropin levels.
KE 2137 Increased Gonadotropins | Strong support. Increased gonadotropins lead to increased estradiol production in ovaries. Evidence is available from hormone addition studies and in vitro studies of ovarian follicles. Best evidence for essentiality for increased gonadotropins is from hormone replacement studies in which addition of LH and FSH are both required to increase the expression of enzymes in the ovary necessary for steroid biosynthesis, leading to increased estradiol levels.
KE 2402 Increased estradiol production in ovaries | Strong support. Increased estradiol production in ovaries leads to increased plasma estradiol. Evidence is available from hormone studies and toxicant studies. Best evidence for essentiality for increased estradiol production is from hormone addition studies in which enzymes in the ovary steroid biosynthesis pathway are increased, leading to increased estradiol levels in plasma. Increased plasma estrogen compounds can also be caused by birth control pills or hormone replacement therapy, which generally use closely related synthetic compounds.
KE 2294 Plasma estradiol, increased | Strong support. Increased plasma estradiol leads to increased uterine weight. Evidence is available from hormone studies and toxicant studies. Best evidence for essentiality for increased plasma estradiol is from a myriad of neonatal estrogenization studies from injection of estradiol compounds and resulting increased uterine weight.
AO 2413 Increased uterine weight | This is the final event of the AOP.
Overall | Strong support. Direct evidence from empirical studies from laboratory mammals and human cell lines for all key events.

Weight of evidence:
3. Empirical Support for Key Event Relationship: Does empirical evidence support that a change in KEup leads to an appropriate change in KEdown?
Key Event Relationship (KER) | Level of Support Strong = Experimental evidence from exposure to toxicant shows consistent change in both events across taxa and study conditions.
Relationship 2665: Activation estrogen receptor alpha leads to increased AVPV kisspeptin | Strong support. Activation of estrogen receptor alpha leads to increased AVPV kisspeptin. Evidence is available from estrogen compound studies, toxicant studies and gene-knock out studies. Activation of estrogen receptor alpha occurred earlier in the time-course of exposure than increased AVPV kisspeptin, and the concentrations of stressors that activated estrogen receptor alpha were equal to or lower than the concentrations that increased AVPV kisspeptin. Therefore, the data support a causal relationship. In some in vivo laboratory mammal studies, activation of estrogen receptor alpha is inferred by kisspeptin response from a stressor known to be an ERa agonist from in vitro studies.
Relationship 3714: Increased AVPV kisspeptin leads to increased GnRH | Strong support. Increased AVPV kisspeptin leads to increased GnRH. Evidence is available from estrogen compound studies, toxicant studies, gene-knock out studies, and ovariectomized animal studies. Increased AVPV kisspeptin occurred earlier in the time-course of exposure than increased GnRH, and the concentrations that increased AVPV kisspeptin were equal to or lower than the concentrations that increased GnRH. Therefore, the data support a causal relationship.
Relationship 3715: Increased GnRH leads to increased gonadotropins | Strong support. Increased GnRH leads to increased gonadotropins. Evidence is available from estrogen compound studies, toxicant studies, gene-knock out studies, diet studies and ovariectomized animal studies. Increased GnRH occurred earlier in the time-course of exposure than increased gonadotropins, and the concentrations that increased GnRH were equal to or lower than the concentrations that increased gonadotropins. Therefore, the data support a causal relationship.
Relationship 3716: Increased gonadotropins leads to increased estradiol production in ovaries | Strong support. Increased gonadotropins leads to increased estradiol production in ovaries. Evidence is available from hormone addition studies and in vitro studies of ovarian follicles. Increased gonadotropins occurred earlier in the time-course of exposure than increased estradiol production in ovaries, and the concentrations that increased gonadotropins were equal to or lower than the concentrations that increased estradiol production in ovaries. Therefore, the data support a causal relationship.
Relationship 3717: Increased estradiol production in ovaries leads to increased plasma estradiol | Strong support. Increased estradiol production in ovaries leads to increased plasma estradiol. Evidence is available from hormone studies and toxicant studies. Increased estradiol production in ovaries occurred earlier in the time-course of exposure than increased plasma estradiol, and the concentrations that increased estradiol production in ovaries were equal to or lower than the concentrations that increased plasma estradiol. Therefore, the data support a causal relationship.
Relationship 3746: Increased plasma estradiol leads to increased uterine weight | Strong support. Increased plasma estradiol leads to increased uterine weight. Evidence is available from hormone studies and toxicant studies. Increased plasma estradiol occurred earlier in the time-course of exposure than increased uterine weight, and the concentrations of stressor that increased plasma estradiol were equal to or lower than the concentrations that led to increased uterine weight. Therefore, the data support a causal relationship.
Overall | Strong support. Evidence from empirical studies shows consistent relationships in upstream and downstream events, with upstream events occurring earlier in the time-course of exposure and at equal or lower concentrations than downstream events, supporting causal relationships.

Known modulating factors:
Modulating Factor (MF) | Influence or Outcome | KER(s) involved
| |

References:
Adachi S, Yamada S, Takatsu Y, Matsui H, Kinoshita M, Takase K, Sugiura H, Ohtaki T, Matsumoto H, Uenoyama Y, Tsukamura H, Inoue K, Maeda K. 2007. Involvement of anteroventral periventricular metastin/kisspeptin neurons in estrogen positive feedback action on luteinizing hormone release in female rats. Journal of Reproduction and Development 53(2): 367-378.
Bateman HL, Patisaul HB. 2008. Disrupted female reproductive physiology following neonatal exposure to phytoestrogens or estrogen specific ligands is associated with decreased GnRH activation and kisspeptin fiber density in the hypothalamus. Neurotoxicology 29(6): 988-997.
Beevors LI, Sundar S, Foster PA. 2024. Steroid metabolism and hormonal dynamics in normal and malignant ovaries. Essays in Biochemistry 68(4): 491-507.
Bondesson M, Hao R, Lin CY, Williams C, Gustafsson JA. 2015. Estrogen receptor signaling during vertebrate development. Biochimica et Biophysica Acta 1849(2): 142-151.
Clarkson J, d’Anglemont de Tassigny X, Moreno AS, Colledge WH, Herbison AE. 2008. Kisspeptin–GPR54 signaling is essential for preovulatory gonadotropin-releasing hormone neuron activation and the luteinizing hormone surge. Journal of Neuroscience 28(35): 8691–8697.
Cruz-Cano NB, Sanchez-Rivera UA, Alvarez-Rodriguez C, Cardenas-Leon M, Martinez-Torres M. 2023. Sex steroid receptors in the ovarian follicles of the lizard Sceloporus torquatus. Zygote. 31(4): 386-392.
Drummond AE. 2006. The role of steroids in follicular growth. Reproductive Biology and Endocrinology 4:16.
Duan C, Allard J. 2020. Gonadotropin-releasing hormone neuron development in vertebrates. General and Comparative Endocrinology. 292: 113465.
Hanlon C, Ziezold CJ, Bedecarrats GY. 2022. The Diverse Roles of 17β-Estradiol in Non-Gonadal Tissues and Its Consequential Impact on Reproduction in Laying and Broiler Breeder Hens. Frontiers in Physiology 13: 942790.
Hassanein, E.M., Szelenyi, Z., Szenci, O. 2024. Gonadotropin-Releasing Hormone (GnRH) and Its Agonists in Bovine Reproduction I: Structure, Biosynthesis, Physiological Effects, and Its Role in Estrous Synchronization. Animals 14: 1473.
Hollander-Cohen L, Golan M, Levavi-Sivan B. 2021. Differential Regulation of Gonadotropins as Revealed by Transcriptomes of Distinct LH and FSH Cells of Fish Pituitary. International Journal of Molecular Sciences 22(12): 6478.
Homma T, Sakakibara M, Yamada S, Kinoshita M, Iwata K, Tomikawa J, Kanazawa T, Matsui H, Takatsu Y, Ohtaki T, Matsumoto H, Uenoyama Y, Maeda K, Tsukamura H. 2009. Significance of neonatal testicular sex steroids to defeminize anteroventral periventricular kisspeptin neurons and the GnRH/LH surge system in male rats. Biology of Reproduction 81(6): 1216-25.
Howard SR. 2021. Interpretation of reproductive hormones before, during and after the pubertal transition—identifying health and disordered puberty. Clinical Endocrinology 95: 702-715.
Ichimura R, Takahashi M, Morikawa T, Inoue K, Maeda J, Usuda K, Yokosuka M, Watanabe G, Yoshida M. 2015a. Prior attenuation of KiSS1/GPR54 signaling in the anteroventral periventricular nucleus is a trigger for the delayed effect induced by neonatal exposure to 17alpha-ethynylestradiol in female rats. Reproductive Toxicology 51: 145-156.
Ichimura R, Takahashi M, Morikawa T, Inoue K, Kuwata K, Usuda K, Yokosuka M, Watanabe G, Yoshida M. 2015b. The Critical Hormone-Sensitive Window for the Development of Delayed Effects Extends to 10 Days after Birth in Female Rats Postnatally Exposed to 17alpha-Ethynylestradiol. Biology of Reproduction 93(2): 32.
Kimura S, Matsumoto T, Matsuyama R, Shiina H, Sato T, Takeyama K, Kato S. 2007. Androgen receptor function in folliculogenesis and its clinical implication in premature ovarian failure. Trends in Endocrinology and Metabolism 18(5): 183-189.
Laffan, S.B., Lorraine M. Posobiec, L.M., Jenny E. Uhl, J.E., and Vidal, J.D. 2018. Species Comparison of Postnatal Development of the Female Reproductive System. Birth Defects Research 110(3): 163-189.
Li M, Sun L, Wang D. 2019. Roles of estrogens in fish sexual plasticity and sex differentiation. General and Comparative Endocrinology 277: 9-16.
Miller, B.H. and Takahashi, J.S. 2014. Central circadian control of female reproductive function. Frontiers in Endocrinology 4(1): 195.
Navarro VM, Sánchez-Garrido MA, Castellano JM, Roa J, García-Galiano D, Pineda R, Aguilar E, Pinilla L, Tena-Sempere M. 2009. Persistent impairment of hypothalamic KiSS-1 system after exposures to estrogenic compounds at critical periods of brain sex differentiation. Endocrinology. 150(5): 2359-2367.
Organisation for Economic Co-operation and Development. 2025. Test No. 443: Extended One-Generation Reproductive Toxicity Study, OECD Guidelines for the Testing of Chemicals, Section 4, OECD Publishing, Paris. https:// https://www.oecd.org/en/publications/test-no-443-extended-one-generation-reproductive-toxicity-study_9789264185371-en.html (retrieved 11 Dec 2025)
Palermo R. 2007. Differential actions of FSH and LH during folliculogenesis. Reproductive BioMedicine Online 15(3): 326-337.
Patisaul HB, Todd KL, Mickens JA, Adewale HB. 2009. Impact of neonatal exposure to the ERalpha agonist PPT, bisphenol-A or phytoestrogens on hypothalamic kisspeptin fiber density in male and female rats. Neurotoxicology. 30(3): 350-357.
Sivalingam M, Ogawa S, Trudeau VL, Parhar IS. 2022. Conserved functions of hypothalamic kisspeptin in vertebrates. General and Comparative Endocrinology 317: 113973.
Swift, K.M., Gary, N.C., and Urbanczyk, P.J. 2024. On the basis of sex and sleep: the influence of the estrous cycle and sex on sleep-wake behavior. Frontiers in Neuroscience 18:1426189.
Tomikawa J, Uenoyama Y, Ozawa M, Fukanuma T, Takase K, Goto T, Abe H, Ieda N, Minabe S, Deura C, Inoue N, Sanbo M, Tomita K, Hirabayashi M, Tanaka S, Imamura T, Okamura H, Maeda K, Tsukamura H. 2012. Epigenetic regulation of Kiss1 gene expression mediating estrogen-positive feedback action in the mouse brain. Proceedings of the National Academy of Science 109(20): E1294-E1301.
Uenoyama, Y., Inoue, N., Nakamura, S., and Tsukamura, H. Kisspeptin Neurons and Estrogen–Estrogen Receptor α Signaling: Unraveling the Mystery of Steroid Feedback System Regulating Mammalian Reproduction. 2021. International Journal of Molecular Sciences 22(17): 9229.
U.S. Environmental Protection Agency. 2025. EDSP Test Guidelines and Guidance Document. https://www.epa.gov/test-guidelines-pesticides-and-toxic-substances/edsp-test-guidelines-and-guidance-document (retrieved 25 July 2025).
U.S. Environmental Protection Agency (EPA), Office of Chemical Safety and Pollution Prevention. 2011a. OCSPP test guideline 890.1600: Uterotrophic assay (EPA 740-C-09-0010). https://www.epa.gov/sites/default/files/2015-07/documents/final_890.1600_uterotrophic_assay_sep_9.22.11.pdf (retrieved 11 December 2025)
US Environmental Protection Agency (EPA). 2011b. Endocrine disruptor screening program. Pubertal development and thyroid function in intact juvenile/ female rats assay. OCSPP Guideline 890.1450. Standard evaluation procedure. https://www.epa.gov/sites/default/files/2015-07/documents/final_890.1450_female_pubertal_assay_sep_8.24.11.pdf (retrieved 19 Jan 2026)
US Environmental Protection Agency (EPA). 1998. Health Effects Test Guidelines OPPTS 870.3800 Reproduction and Fertility Effects https://ntp.niehs.nih.gov/sites/default/files/iccvam/suppdocs/feddocs/epa/epa_870_3800.pdf (retrieved 19 Jan 2026)
Wang X, Chang F, Bai Y, Chen F, Zhang J, Chen L. 2014. Bisphenol A enhances kisspeptin neurons in anteroventral periventricular nucleus of female mice. Journal of Endocrinology 28(35): 201-213.